phenoxyacetic acid
Bos taurus, Comparative Toxicogenomics Database, MeSH C415326

Phenoxyacetic acid binds to protein:
- ALB (PMID 7229910)
